Regulon: Zur regulon
Organism: Silicibacter pomeroyi DSS-3
Source: RegPrecise 3
Regulator type: Transcription factor
Regulation mode: repressor
Size: 4 genes in 2 operons
Method: comparative genomics reconstruction; positions are relative to the first gene's start codon
Biological process: Zinc homeostasis
Effector: Zinc ion, (Zn2+)
Regulator family: FUR
Regulator locus tag: SPO0986
Regulog: Zur - Rhodobacterales

Regulated operons:
Operon znuA
  Site: GGCTTGATATGTTATAACATCCC at -65 (score 5.2)
  znuA (SPO0987): Zinc ABC transporter, periplasmic-binding protein ZnuA
Operon zur-znuC-znuB
  Site: GGGATGTTATAACATATCAAGCC at -45 (score 5.6)
  zur (SPO0986): Zinc uptake regulation protein Zur
  znuC (SPO0985): Zinc ABC transporter, ATP-binding protein ZnuC
  znuB (SPO0984): Zinc ABC transporter, inner membrane permease protein ZnuB
